tryptamine
Danio rerio, Comparative Toxicogenomics Database, MeSH C030820

Interactions in context:
- tryptamine inhibits the reaction [Trinitrobenzenesulfonic Acid results in decreased expression of OCLN protein] (PMID 36716863)

Effects on cell and tissue processes:
- tryptamine promotes the reaction [Trinitrobenzenesulfonic Acid results in decreased endocytosis], in Embryo, Nonmammalian, Intestines (PMID 36716863)
- tryptamine results in increased hydrogen peroxide biosynthetic process, in Embryo, Nonmammalian (PMID 36716863)
- tryptamine results in decreased locomotory behavior, in Embryo, Nonmammalian (PMID 36716863)
